Ortholog: GC-rich sequence DNA-binding factor
KEGG ortholog K13211
Symbol: GCFC

[Functional classification]
- KEGG Orthology (KO) > Brite Hierarchies > Protein families: genetic information processing > Spliceosome
- Spliceosome > Other splicing related proteins > Spliceosome associated proteins (SAPs) > Other SAPs

[Genes in model organisms]
- Homo sapiens (human): PAXBP1
- Mus musculus (house mouse): Paxbp1
- Drosophila melanogaster (fruit fly): CG1965
- Caenorhabditis elegans (nematode): mog-7
- Arabidopsis thaliana (thale cress): ILP1, AT5G09210
- Rattus norvegicus (rat): Paxbp1
- Danio rerio (zebrafish): paxbp1
- Oryza sativa japonica (Japanese rice): 4334819

[References]
- Diao Y et al. Pax3/7BP is a Pax7- and Pax3-binding protein that regulates the proliferation of muscle precursor cells by an epigenetic mechanism. Cell Stem Cell 11:231-41 (2012) doi:10.1016/j.stem.2012.05.022
